ginsenosides biosynthesis (MetaCyc pathway; reactions matched in BKMS-react)

- dammarenediol II synthase (EC 4.2.1.125): dammarenediol II = (3S)-2,3-epoxy-2,3-dihydrosqualene + H2O
   note: natural substrates
   ids: MetaCyc RXN-8885; BRENDA BR48943
- dammarenediol 12-hydroxylase (EC 1.14.14.120): dammarenediol II + reduced [NADPH-hemoprotein reductase] + dioxygen = (20S)-protopanaxadiol + oxidized [NADPH-hemoprotein reductase] + H2O
   note: natural substrates, generic, protein
   ids: MetaCyc RXN-14975
- ginsenoside Rd glucosyltransferase (EC 2.4.1.314): UDP-alpha-D-glucose + ginsenoside Rd = UDP + ginsenoside Rb1
   note: natural substrates
   ids: MetaCyc RXN-8887; BRENDA BR50801
- ginsenoside 20-O-glucosyltransferase (EC 2.4.1.363): UDP-alpha-D-glucose + (20S)-protopanaxadiol = UDP + ginsenoside C-K
   note: natural substrates
   ids: MetaCyc RXN-19697; BRENDA BR52739
- sterol 3beta-glucosyltransferase (EC 2.4.1.173) [Saccharomyces cerevisiae S288C ATG26; Arabidopsis thaliana UGT80A2, UGT80B1]; protopanaxadiol-type ginsenoside 3-O-glucosyltransferase (EC 2.4.1.364); NDP-glycosyltransferase (EC 2.4.1.384) [Bacillus subtilis subsp. subtilis str. 168 yjiC]: UDP-alpha-D-glucose + (20S)-protopanaxadiol = UDP + (20S)-ginsenoside Rh2
   note: natural substrates
   ids: MetaCyc RXN-19698; BRENDA BR52740
- protopanaxadiol-type ginsenoside 3-O-glucosyltransferase (EC 2.4.1.364): UDP-alpha-D-glucose + ginsenoside C-K = UDP + ginsenoside F2
   note: natural substrates
   ids: MetaCyc RXN-19696; BRENDA BR52741
- protopanaxadiol-type ginsenoside-3-O-glucoside 2''-O-glucosyltransferase (EC 2.4.1.365): UDP-alpha-D-glucose + ginsenoside F2 = UDP + ginsenoside Rd
   note: natural substrates
   ids: MetaCyc RXN-19695; BRENDA BR52743
- ginsenoside F1 6-O-glucosyltransferase (EC 2.4.1.366); ginsenoside 6-O-glucosyltransferase (EC 2.4.1.367): UDP-alpha-D-glucose + ginsenoside F1 = UDP + (20S)-ginsenoside Rg1
   note: natural substrates
   ids: MetaCyc RXN-19700; BRENDA BR52744
- ginsenoside 6-O-glucosyltransferase (EC 2.4.1.367): UDP-alpha-D-glucose + protopanaxatriol = UDP + ginsenoside Rh1
   note: natural substrates
   ids: MetaCyc RXN-19705; BRENDA BR52745,BS446370
- oleanolate 3-O-glucosyltransferase (EC 2.4.1.368): UDP-alpha-D-glucose + oleanolate = UDP + oleanolate 3-O-beta-D-glucoside
   note: natural substrates
   ids: MetaCyc RXN-19701; BRENDA BR52747
- ginsenoside 20-O-glucosyltransferase (EC 2.4.1.363); ginsenoside F1 6-O-glucosyltransferase (EC 2.4.1.366): UDP-alpha-D-glucose + (20S)-protopanaxatriol = UDP + ginsenoside F1
   note: natural substrates
   ids: MetaCyc RXN-14979; BRENDA BS448197
- protopanaxadiol-type ginsenoside-3-O-glucoside 2''-O-glucosyltransferase (EC 2.4.1.365): UDP-glucose + (20S)-Ginsenoside Rh2 <=> UDP + Ginsenoside Rg3
   note: natural substrates
   ids: MetaCyc RXN-19699; BRENDA BR52742
- beta-amyrin 28-monooxygenase (EC 1.14.14.126): beta-amyrin + reduced [NADPH-hemoprotein reductase] + dioxygen = oleanolate + oxidized [NADPH-hemoprotein reductase] + H2O + H+
   note: natural substrates, generic, protein
   ids: MetaCyc RXN-13509
- protopanaxadiol 6-hydroxylase (EC 1.14.14.121): (20S)-protopanaxadiol + dioxygen + reduced [NADPH-hemoprotein reductase] = protopanaxatriol + oxidized [NADPH-hemoprotein reductase] + H2O
   note: natural substrates, generic, protein
   ids: MetaCyc RXN-14978
-  (EC 2.4.1): ginsenoside Rh1 + dTDP-beta-L-rhamnose = ginsenoside Rg2 + dTDP + H+
   note: natural substrates
   ids: MetaCyc RXN-19706
- germanicol synthase (EC 5.4.99.34) [Arabidopsis thaliana LUP1]; beta-amyrin synthase (EC 5.4.99.39) [Arabidopsis thaliana LUP1, LUP2, BAS]; alpha-amyrin synthase (EC 5.4.99.40) [Arabidopsis thaliana LUP2]; lupeol synthase (EC 5.4.99.41) [Arabidopsis thaliana LUP1, LUP2]: (3S)-2,3-epoxy-2,3-dihydrosqualene = beta-amyrin
   note: natural substrates
   ids: KEGG R06469; MetaCyc RXN-7570; BRENDA BR48944
- no enzyme assigned: oleanolate 3-O-beta-D-glucoside = ginsenoside Ro
   note: natural substrates
   ids: MetaCyc RXN-14976
Gene names in square brackets are Swiss-Prot proteins with that EC number.